Regulon: ArgR regulon
Species: Listeria seeligeri serovar 1/2b str. SLCC3954
Database: RegPrecise 3
Biological process: Arginine biosynthesis
Effector: Arginine
Regulator family: ArgR
Regulator locus tag: lse_1283
Regulog: ArgR - Listeriaceae
Regulator type: Transcription factor
Regulation mode: repressor (activator)
Size: 7 genes in 2 operons
Method: comparative genomics reconstruction; positions are relative to the first gene's start codon

Regulated operons:
- argC-argJ-argB-argD-argF. Sites: ATGCATAAAAATGCTT at -103 (score 4.5); CATTATAAATATACAT at -62 (score 4.5). Genes: argC (lse_1507): N-acetyl-gamma-glutamyl-phosphate reductase (EC 1.2.1.38); argJ (lse_1506): Glutamate N-acetyltransferase (EC 2.3.1.35) / N-acetylglutamate synthase (EC 2.3.1.1); argB (lse_1505): Acetylglutamate kinase (EC 2.7.2.8); argD (lse_1504): Acetylornithine aminotransferase (EC 2.6.1.11); argF (lse_1503): Ornithine carbamoyltransferase (EC 2.1.3.3).
- argG-argH. Sites: ATGTATTTTTAAACAT at -114 (score 4.6); GTTAATATAAATACAA at -50 (score 4.4); TTGTATATTTATGAAT at -30 (score 4.9). Genes: argG (lse_2080): hypothetical protein; argH (lse_2081): hypothetical protein.
